Model to illustrate how SHP-2 regulates coupling of the TCR to the Ras/MAPK pathway
The Phosphotyrosine Phosphatase SHP-2 Participates in a Multimeric Signaling Complex and Regulates T Cell Receptor (TCR) coupling to the Ras/Mitogen-activated Protein Kinase (MAPK) Pathway in Jurkat T Cells . Julie A. Frearson, et al. J Exp Med. 1998 May 4;187(9):1417-1426. PMC2212277, Figure 6

A model to illustrate how SHP-2 regulates coupling of the TCR to the Ras/MAPK pathway. Ligation of the TCR induces the tyrosine phosphorylation of cytosolic p110 and membrane-localized p36. This results in the formation of a cytosolic complex containing SHP-2, PI 3′-kinase, and Grb-2. Grb-2 may then mediate the association of this complex with the membrane via p36 binding. Arrival at the membrane causes full activation of SHP-2, resulting in the dephosphorylation of p110 and p36. Promotion of the Ras/MAPK pathway ensues, possibly due to the release and subsequent activation of PI 3′-kinase.
